Subunit: LYN
Organism: Homo sapiens

Complexes listed under this subunit:
1. PLC-gamma-2-Lyn-FcR-gamma complex: LYN, FCGR1A, PLCG2 [CORUM, Compleat; PMID 10469124]